Lignin
Rattus norvegicus, Comparative Toxicogenomics Database, MeSH D008031

Lignin analog binds to protein:
- Esr1 (PMID 27420082)
